Pathway: tRNA-queuosine biosynthesis
Organism: Bordetella bronchiseptica (strain ATCC BAA-588 / NCTC 13252 / RB50) (Alcaligenes bronchisepticus)

Class: tRNA modification

Member: S-adenosylmethionine:tRNA ribosyltransferase-isomerase, gene queA (BB1363), UniProt Q7WMM7, EC 2.4.99.17
  7-aminomethyl-7-carbaguanosine(34) in tRNA + S-adenosyl-L-methionine = epoxyqueuosine(34) in tRNA + adenine + L-methionine + 2 H(+) [RHEA:32155]
  Location: Cytoplasm
  Function: Transfers and isomerizes the ribose moiety from AdoMet to the 7-aminomethyl group of 7-deazaguanine (preQ1-tRNA) to give epoxyqueuosine (oQ-tRNA).
  Evidence for the pathway: by sequence model
Member: NADPH-dependent 7-cyano-7-deazaguanine reductase, gene queF (BB3340), UniProt Q7WH69, EC 1.7.1.13
  7-aminomethyl-7-carbaguanine + 2 NADP(+) = 7-cyano-7-carbaguanine + 2 NADPH + 3 H(+) [RHEA:13409]
  Location: Cytoplasm
  Evidence for the pathway: by sequence model
